BH4 biosynthesis proceeds from GTP via 7,8-dyhydroneopterin triphosphate and 6-pyruvoyl-5,6,7,8-tetrahydropterin
Synthesis and recycling of tetrahydrobiopterin in endothelial function and vascular disease. Mark J. Crabtree, et al. Nitric Oxide. ;25(2):81-88. PMC5357050, F2

BH4 biosynthesis proceeds from GTP via 7,8-dyhydroneopterin triphosphate and 6-pyruvoyl-5,6,7,8-tetrahydropterin. The first and rate-limiting step in the pathway is GTPCH. The following steps are catalysed by the enzymes PTPS and SR. An alternative pathway for BH4 synthesis has been documented whereby 6-pyruvoyl-5,6,7,8-tetrahydrobiopterin is converted into sepiapterin by an enzyme termed ‘sepiapterin synthase’. Exogenous sepiapterin can be reduced in all cells by SR to BH2, and further by DHFR to form BH4, the so-called ‘salvage pathway’. The principle oxidant species leading to BH4 oxidation to BH2 is peroxynitrite. As a cofactor for the aromatic amino acid hydroxylases in the liver and neurons, but not as a cofactor for NOS, BH4 is converted into tetrahydrobiopterin-4a-carbinolamine, which is recycled to BH4 by the actions of PCD and DHPR.
